Pathway figure: When Ubiquitin Meets NFKB: A trove for anti-cancer drug development
Paper: When Ubiquitin Meets NF-κB: A trove for anti-cancer drug development. Zhao-Hui Wu, et al. Curr Pharm Des. ;19(18):3263-3275. PMC3759360, F2
Automatic matches of the figure's words to Homo sapiens gene names (unchecked): LTB, TRAF3, RELB, POLI, TRAF6, ATM, PARP1

Caption: (A) A variety of extracellular stimuli activate NF-κB signaling via the canonical or non-canonical signaling pathway. The canonical pathway is activated in response to engagement of membrane-bound receptors of various cytokines or pathogens, such as TNFα, IL-1β and LPS. One characteristics of the canonical pathway is the activation of NEMO-containing IKK complex which can directly phosphorylate NF-κB-bound IκB proteins, resulting in their β-TrCP-SCF ligase –dependent polyubiquitination and subsequent proteasomal degradation. The activation of IKK is mediated by collaboration of polyubiquitin chains with a variety of linkages, including K63-, K11- and linear/M1-linkages. Degradation of IκBα releases NF-κB which then translocates into the nucleus and regulates gene transcription. The non-canonical NF-κB signaling pathway is activated by a smaller group of stimuli such as lymphotoxin-β and CD40 ligand. The engagement of these stimuli with their receptors leads to ubiquitination and proteasomal degradation of RING ligase TRAF3, and consequently inhibits TRAF3-dependent proteasomal degradation of NIK. The NIK is constitutively active and stabilization of NIK leads to activation of IKKα homodimer, which in turn phosphorylates p100. Phosphorylated p100 then undergoes proteasome-mediated partial processing, yielding the p52-RelB dimer. Subsequently, P52-RelB translocates into the nucleus to regulate gene transcription. (B) Genotoxic agents can induce nuclear DNA damage which initiates a genotoxic NF-κB signaling pathway from the nucleus. DNA damage may induce formation of nuclear PIDDosome and activation of PARP1, which both facilitate E3 PIASy-dependent sumoylation of NEMO. NEMO sumoylation enriches NEMO in the nucleus where it can associate with, and be phosphorylated by, the apical DNA damage responsive kinase ATM. Phosphorylation of NEMO promotes its monoubiquitination, which is required for NEMO-ATM complex export from the nucleus. In the cytoplasm, NEMO-ATM complex further recruits ELKS and facilitates K63-linked and M1-linked polyubiquitination on ELKS and NEMO, respectively, resulting in subsequent activation of IKK and NF-κB. Alternatively, ATM may be independently exported into the cytoplasm, where it associates with TRAF6 and promotes TRAF6 K63-linked polyubiquitination, also leading to activation of IKK and NF-κB.
